EC 1.14.19.69: biflaviolin synthase

Reaction catalysed:
- 2 flaviolin + 2 reduced [2Fe-2S]-[ferredoxin] + O2 + H(+) = 3,3'-biflaviolin + 2 oxidized [2Fe-2S]-[ferredoxin] + 2 H2O
- 2 flaviolin + 2 reduced [2Fe-2S]-[ferredoxin] + O2 + H(+) = 3,8'-biflaviolin + 2 oxidized [2Fe-2S]-[ferredoxin] + 2 H2O
Other names: CYP158A2
Comments:
- This cytochrome-P450 (heme-thiolate) enzyme, from the soil-dwelling bacterium Streptomyces coelicolor A3(2), catalyzes a phenol oxidation C-C coupling reaction, which results in the polymerization of flaviolin to form biflaviolin or triflaviolin without the incorporation of oxygen into the product.
- The products are highly conjugated pigments that protect the bacterium from the deleterious effects of UV irradiation.
- Formerly EC 1.14.21.7.
Class: Oxidoreductases (EC 1.-.-.-) > Acting on paired donors, with incorporation or reduction of molecular oxygen. The oxygen incorporated need not be derived from O2 (EC 1.14.-.-) > With oxidation of a pair of donors resulting in the reduction of molecular oxygen to two molecules of water (EC 1.14.19.-)
Rhea reactions: 2 flaviolin + 2 reduced [2Fe-2S]-[ferredoxin] + O2 + H(+) = 3,3'-biflaviolin + 2 oxidized [2Fe-2S]-[ferredoxin] + 2 H2O (RHEA:26031); 2 flaviolin + 2 reduced [2Fe-2S]-[ferredoxin] + O2 + H(+) = 3,8'-biflaviolin + 2 oxidized [2Fe-2S]-[ferredoxin] + 2 H2O (RHEA:26035)
Cofactors recorded on its proteins: heme (2)
Pathways recorded on its proteins:
- Pigment biosynthesis (2)

Swiss-Prot proteins (2 in 1 organisms):
- Streptomyces coelicolor (strain ATCC BAA-471 / A3(2) / M145): cyp158a1 (Q9KZF5), cyp158a2 (Q9FCA6)
